type IV pilus assembly protein PilB
KEGG ortholog K02652
Symbol: pilB

## Functional classification
- KEGG Orthology (KO) > Brite Hierarchies > Protein families: signaling and cellular processes > Secretion system
- KEGG Orthology (KO) > Brite Hierarchies > Protein families: signaling and cellular processes > Bacterial motility proteins
- Secretion system > Type II secretion system > Pilin secretion/fimbrial assembly protein
- Bacterial motility proteins > Pilus system > Pilus assembly proteins

## Genes in model organisms
- Pseudomonas aeruginosa PAO1: pilB
- Synechocystis sp. PCC 6803: gspE

## Cross-references
- COG: COG2804
- TC: 3.A.15.2

## References
- Yoshihara S et al. Mutational analysis of genes involved in pilus structure, motility and transformation competency in the unicellular motile cyanobacterium Synechocystis sp. PCC 6803. Plant Cell Physiol 42:63-73 (2001) doi:10.1093/pcp/pce007
- Bertrand JJ et al. Genetic analysis of the regulation of type IV pilus function by the Chp chemosensory system of Pseudomonas aeruginosa. J Bacteriol 192:994-1010 (2010) PMID:20008072 [Pseudomonas]
